# Late cornified envelope protein 2B (gene LCE2B, UniProt O14633, HMDBP07772, locus 1q21); also called Late envelope protein 10, Skin-specific protein Xp5, Small proline-rich-like epidermal differentiation complex protein 1B

Organism: Homo sapiens
General function: Involved in keratinization
Specific function: Precursors of the cornified envelope of the stratum corneum

## Associated metabolites
Calcium

## References
PMID 16710414, PMID 15854049, PMID 9344646